Pathway: UMP biosynthesis via de novo pathway
Organism: Anaplasma marginale (strain St. Maries)

Class: Pyrimidine metabolism

Sub-pathway: (S)-dihydroorotate from bicarbonate
Step 2 of 3: Aspartate carbamoyltransferase catalytic subunit, gene pyrB (AM662), UniProt Q5PAN5, EC 2.1.3.2
  carbamoyl phosphate + L-aspartate = N-carbamoyl-L-aspartate + phosphate + H(+) [RHEA:20013]
  Function: Catalyzes the condensation of carbamoyl phosphate and aspartate to form carbamoyl aspartate and inorganic phosphate, the committed step in the de novo pyrimidine nucleotide biosynthesis pathway.
  Evidence for the pathway: by sequence model

Sub-pathway: UMP from orotate
Step 2 of 2: Orotidine 5'-phosphate decarboxylase, gene pyrF (AM448), UniProt Q5PB36, EC 4.1.1.23
  orotidine 5'-phosphate + H(+) = UMP + CO2 [RHEA:11596]
  Function: Catalyzes the decarboxylation of orotidine 5'-monophosphate (OMP) to uridine 5'-monophosphate (UMP).
  Evidence for the pathway: by sequence model
